Regulon: YdfF regulon
Species: Bacillus licheniformis DSM 13
Database: RegPrecise 3
Regulator family: ArsR
Regulator locus tag: BLi03718
Regulog: YdfF - Bacillales
Regulator type: Transcription factor
Regulation mode: repressor
Size: 3 genes in 3 operons
Method: comparative genomics reconstruction; positions are relative to the first gene's start codon

Regulated operons:
- ydfE. Site: TTCGATGTTAATTGAA at -59 (score 5.6). Genes: ydfE (BLi03717): Putative flavoprotein.
- BLi00469. Site: TTCGATGAGCATCGAA at -56 (score 5.7). Genes: BLi00469: Probable carboxyvinyl-carboxyphosphonate phosphorylmutase (EC 2.7.8.23).
- ydfF. Site: TTCAATTAACATCGAA at -45 (score 5.6). Genes: ydfF (BLi03718): Transcriptional regulator, ArsR family.
